Ortholog: uncharacterized protein
KEGG ortholog K07112

Functional classification:
* KEGG Orthology (KO) > Not Included in Pathway or Brite > Poorly characterized > Function unknown

Genes in model organisms:
* Escherichia coli K-12 MG1655: yedE, tsuA
* Pseudomonas aeruginosa PAO1: PA3631, PA5430

Cross-references:
* COG: COG2391
